A human gene variant entry

Variations:
* mutations; OmimVar: 114220

Networks:
* Cytoskeleton in muscle cells (nt06539)
* Cornified envelope formation (nt06545)

Diseases:
* Hereditary spastic paraplegia (H00266)

This variant is CAPN1 mutation.
KEGG variant 823v1, Homo sapiens
Type: Loss of function
Gene: CAPN1  calpain-1 catalytic subunit

References:
* Perez-Siles G et al. A Compound Heterozygous Mutation in Calpain 1 Identifies a New Genetic Cause for Spinal Muscular Atrophy Type 4 (SMA4). Front Genet 12:801253 (2021) PMID:35126465
